MNXR144330: phosphoglucomutase (alpha-D-glucose-1,6-bisphosphate-dependent)

Reaction: alpha-D-ribose 1-phosphate (MNXM1103205) = aldehydo-D-ribose 5-phosphate (MNXM1363911)
Mass and charge balanced.
Compounds:
- alpha-D-ribose 1-phosphate (MNXM1103205; chebi:57720), C5H9O8P, charge -2, SMILES O=P([O-])([O-])O[C@H]1O[C@H](CO)[C@@H](O)[C@H]1O
- aldehydo-D-ribose 5-phosphate (MNXM1363911; chebi:58273), C5H9O8P, charge -2, SMILES O=C[C@H](O)[C@H](O)[C@H](O)COP(=O)([O-])[O-]
EC numbers: 5.4.2.2 (phosphoglucomutase (alpha-D-glucose-1,6-bisphosphate-dependent)); 5.4.2.7 (phosphopentomutase)

The same reaction in each source database:
- MetaCyc PPENTOMUT-RXN: alpha-D-ribose-1-phosphate <=> D-ribose 5-phosphate
- SABIO-RK 110: D-Ribose 1-phosphate = D-Ribose 5-phosphate
- SABIO-RK 13454: Ribose 1-phosphate = Ribose 5-phosphate
